UDP-N-acetyl-alpha-D-glucosamine biosynthesis in Salmonella dublin (strain CT_02021853)

Class: Nucleotide-sugar biosynthesis

Sub-pathway: N-acetyl-alpha-D-glucosamine 1-phosphate from alpha-D-glucosamine 6-phosphate (route II)
Step 2 of 2: Bifunctional protein GlmU, gene glmU (SeD_A4251), UniProt B5FN29, EC 2.7.7.23, 2.3.1.157
  alpha-D-glucosamine 1-phosphate + acetyl-CoA = N-acetyl-alpha-D-glucosamine 1-phosphate + CoA + H(+) [RHEA:13725]
  N-acetyl-alpha-D-glucosamine 1-phosphate + UTP + H(+) = UDP-N-acetyl-alpha-D-glucosamine + diphosphate [RHEA:13509]
  Cofactors: Mg(2+)
  Location: Cytoplasm
  Function: Catalyzes the last two sequential reactions in the de novo biosynthetic pathway for UDP-N-acetylglucosamine (UDP-GlcNAc). The C-terminal domain catalyzes the transfer of acetyl group from acetyl coenzyme A to glucosamine-1-phosphate (GlcN-1-P) to produce N-acetylglucosamine-1-phosphate (GlcNAc-1-P), which is converted into UDP-GlcNAc by the transfer of uridine 5-monophosphate (from uridine 5-triphosphate), a reaction catalyzed by the N-terminal domain.
  Evidence for the pathway: by sequence model

Sub-pathway: UDP-N-acetyl-alpha-D-glucosamine from N-acetyl-alpha-D-glucosamine 1-phosphate
Step 1 of 1: Bifunctional protein GlmU, gene glmU (SeD_A4251), UniProt B5FN29, EC 2.7.7.23, 2.3.1.157
  alpha-D-glucosamine 1-phosphate + acetyl-CoA = N-acetyl-alpha-D-glucosamine 1-phosphate + CoA + H(+) [RHEA:13725]
  N-acetyl-alpha-D-glucosamine 1-phosphate + UTP + H(+) = UDP-N-acetyl-alpha-D-glucosamine + diphosphate [RHEA:13509]
  Cofactors: Mg(2+)
  Location: Cytoplasm
  Function: Catalyzes the last two sequential reactions in the de novo biosynthetic pathway for UDP-N-acetylglucosamine (UDP-GlcNAc). The C-terminal domain catalyzes the transfer of acetyl group from acetyl coenzyme A to glucosamine-1-phosphate (GlcN-1-P) to produce N-acetylglucosamine-1-phosphate (GlcNAc-1-P), which is converted into UDP-GlcNAc by the transfer of uridine 5-monophosphate (from uridine 5-triphosphate), a reaction catalyzed by the N-terminal domain.
  Evidence for the pathway: by sequence model
